hsa-miR-379-5p
Homo sapiens, miRTarBase

Content: experimentally tested microRNA to target interactions; genes are those of the organism named

Repressed targets with strong evidence (4):
- IL11 (interleukin 11): Luciferase reporter assay; PMID 22629385
- LIN28B (lin-28 RNA binding posttranscriptional regulator B): PAR-CLIP, luciferasereporterassay, westernblotting, qrt-pcr; PMID 31907362
- LINC00665 (long independently transcribed non-coding RNA 665): Immunofluorescence, Luciferase reporter assay, qRT-PCR, Western blotting (site ucagucacCUACAGUCUACCa); Immunofluorescence, Luciferase reporter assay, qRT-PCR, Western blotting; PMID 34149174, 31907362
- PTK2 (protein tyrosine kinase 2): Immunohistochemistry, Luciferase reporter assay, qRT-PCR, Western blot (site GCUGAGAAUUCUUUUGUCUACCA, GCUGAGAAUUCUUUUCAGAUUAU); Immunohistochemistry, Luciferase reporter assay, qRT-PCR, Western blot; PMID 26944318, 31682236

Weak evidence from HITS-CLIP, PMID 19536157 (1):
- PRRC1 (proline rich coiled-coil 1)

Weak evidence from HITS-CLIP, PMID 23313552 (2):
- EDEM3 (ER degradation enhancing alpha-mannosidase like protein 3)
- TGFBR1 (transforming growth factor beta receptor 1)

Weak evidence from HITS-CLIP, PMID 24906430 (1):
- SPRY4 (sprouty RTK signaling antagonist 4)

Weak evidence from HITS-CLIP, PMID 27418678 (7):
BRI3BP EPS8 POLL ABHD5 SLC2A11 TRIM13 RAB11FIP4

Weak evidence from PAR-CLIP, PMID 20371350 (6):
TM2D2, MRPS18B, ZNF749, ZSWIM1, TUBD1, ZYG11B

Weak evidence from PAR-CLIP, PMID 21572407 (9):
TOR1AIP2, FAM222B, PEX11B, PARP1, TSC22D2, ELMOD2, RBM12B, MCC, TRUB1

Weak evidence from PAR-CLIP, PMID 22012620 (3):
- CUL3 (cullin 3)
- DNAL1 (dynein axonemal light chain 1)
- SF3B1 (splicing factor 3b subunit 1)

Weak evidence from PAR-CLIP, PMID 22100165 (1):
- RMP64 (ribonuclease MRP subunit p64)

Weak evidence from PAR-CLIP, PMID 22291592 (3):
BEST3 CISD1 TBC1D19

Weak evidence from PAR-CLIP, PMID 23446348 (10):
CD59, GDPD1, TPD52, ZNF519, TRPV2, PAFAH1B2, RPL7, NDUFA12, SLC16A10, NFIB

Weak evidence from PAR-CLIP, PMID 23592263 (25):
ABT1 CSRP2 DDX19B EDN1 HAAO HIC2 HSPA5 IFNLR1 IFRD1 LNPEP LRRC58 METTL1 MTRF1L PCGF3 RHOBTB3 RIMOC1 RRM1 SACK1G SLC16A1 SLC20A1 SYNJ2BP TDRKH VGLL4 WASL YBX1

Weak evidence from PAR-CLIP, PMID 24398324 (4):
- NHLRC3 (NHL repeat containing 3)
- PDE12 (phosphodiesterase 12)
- SLC5A6 (solute carrier family 5 member 6)
- TMBIM6 (transmembrane BAX inhibitor motif containing 6)

Weak evidence from PAR-CLIP, PMID 26701625 (6):
NCOA3, C1orf115, NUDT8, PABPN1, CD44, ALDH4A1

Weak evidence from PAR-CLIP, PMID 27292025 (4):
MICAL2, SERPINA1, ZRANB2, MDM4
